Ortholog: narbonolide/10-deoxymethynolide desosaminyltransferase auxiliary protein
KEGG ortholog K16005
Symbol: desVIII

Reactions catalysed
10-Deoxymethynolide + dTDP-D-desosamine <=> 10-Deoxymethymycin + dTDP (R06460)
Narbonolide + dTDP-D-desosamine <=> Narbomycin + dTDP (R06461)

Pathways
Biosynthesis of 12-, 14- and 16-membered macrolides (map00522)
Type I polyketide structures (map01052)
Metabolic pathways (map01100)
Biosynthesis of secondary metabolites (map01110)

Modules
Pikromycin/methymycin biosynthesis, methylmalonyl-CoA + malonyl-CoA => narbonolide/10-deoxymethynolide => pikromycin/methymycin (M00776)

Functional classification
KEGG Orthology (KO) > Brite Hierarchies > Protein families: metabolism > Polyketide biosynthesis proteins
Polyketide biosynthesis proteins > Polyketide tailoring proteins > Glycosyltransferase

References
Borisova SA and Liu HW. Characterization of glycosyltransferase DesVII and its auxiliary partner protein DesVIII in the methymycin/picromycin biosynthetic pathway. Biochemistry 49:8071-84 (2010) doi:10.1021/bi1007657
Hong JS et al. Functional analysis of desVIII homologues involved in glycosylation of macrolide antibiotics by interspecies complementation. Gene 386:123-30 (2007) doi:10.1016/j.gene.2006.08.021
